# 5,10-Dihydrophenazine-1,6-dicarboxylate
KEGG compound C21474

## Properties
* Formula: C14H10N2O4
* Exact mass: 270.0641
* Mol weight: 270.24

## Reactions
* (5aS)-5,5a-Dihydrophenazine-1,6-dicarboxylate <=> 5,10-Dihydrophenazine-1,6-dicarboxylate (R11574)
* 5,10-Dihydrophenazine-1,6-dicarboxylate + Oxygen <=> Phenazine-1,6-dicarboxylic acid + Hydrogen peroxide (R11575)

## Pathways
* Phenazine biosynthesis (map00405)
* Biosynthesis of secondary metabolites (map01110)

## Cross-references
* PubChem: 329970426
